GDP-D-mannose + G13356 <=> GDP + G13357
KEGG reaction R13393

Equation:
GDP-D-mannose + G13356 <=> GDP + G13357

Pathways:
* Glycosylphosphatidylinositol (GPI)-anchor biosynthesis (map00563)
* Metabolic pathways (map01100)

Enzymes:
* (EC 2.4.1.-)

Orthologs:
* alpha1,3-mannosyltransferase (CLPA, K27886)

Comment:
* alpha-1,3-mannosyltransferase

References:
* Kruger AT et al. Aspergillus fumigatus Cap59-like protein A is involved in alpha1,3-mannosylation of  GPI-anchors. Glycobiology 26:30-8 (2016) PMID:26369907
